# ROBO1
Type: protein
Organism: Homo sapiens
Identifier: Q9Y6N7
Protein name: Roundabout homolog 1

Curated causal relations that act on it:
- NFIA (Nuclear factor 1 A-type) up-regulates the quantity of ROBO1 by transcriptional regulation.
  Evidence (PMID 31838646; Mus musculus): For example, within the NFI targetome, we identified 6 collagen genes, 13 genes encoding potassium channel or glutamate receptor subunits and a range of factors related to axon guidance (e.g. Slit1, Robo1, Epha4, Epha5, Epha8)
- NFIB (Nuclear factor 1 B-type) up-regulates the quantity of ROBO1 by transcriptional regulation.
  Evidence (PMID 31838646; Mus musculus): For example, within the NFI targetome, we identified 6 collagen genes, 13 genes encoding potassium channel or glutamate receptor subunits and a range of factors related to axon guidance (e.g. Slit1, Robo1, Epha4, Epha5, Epha8)
- NFIX (Nuclear factor 1 X-type) up-regulates the quantity of ROBO1 by transcriptional regulation.
  Evidence (PMID 31838646; Mus musculus): For example, within the NFI targetome, we identified 6 collagen genes, 13 genes encoding potassium channel or glutamate receptor subunits and a range of factors related to axon guidance (e.g. Slit1, Robo1, Epha4, Epha5, Epha8)
- ABL1 (Tyrosine-protein kinase ABL1) down-regulates ROBO1 by phosphorylation at Tyr1073 (PSGQPTPyATTQLIQ).
  Evidence (PMID 10892742; Homo sapiens): Abl functions to antagonize robo signaling both abl and ena can directly bind to robo's cytoplasmic domain.